Reaction: AH2 + 5alpha-androst-1-ene-3,17-dione = A + 5alpha-androstan-3,17-dione
Not balanced or not checked.
Compounds:
- AH2 (MNXM1105763; chebi:17499), H4*, charge 0, SMILES [H][*]([H])([H])[H]
- 5alpha-androst-1-ene-3,17-dione (MNXM162638; chebi:133930), C19H26O2, charge 0, SMILES C[C@]12C=CC(=O)C[C@@H]1CC[C@@H]1[C@@H]2CC[C@]2(C)C(=O)CC[C@@H]12
- A (MNXM35; chebi:13193), H4*, charge 0, SMILES [H][*]([H])([H])[H]
- 5alpha-androstan-3,17-dione (MNXM730559; chebi:15994), C19H28O2, charge 0, SMILES C[C@]12CCC(=O)C[C@@H]1CC[C@@H]1[C@@H]2CC[C@]2(C)C(=O)CC[C@@H]12

The same reaction in each source database:
- Rhea: 5alpha-androstan-3,17-dione + A = 5alpha-androst-1-ene-3,17-dione + AH2

Names: 3-oxosteroid 1-dehydrogenase
EC numbers: 1.3.99.4 (3-oxosteroid 1-dehydrogenase)
Source identifiers: Rhea 51052
MetaNetX MNXR169603
